SLC4A1 (solute carrier family 4, anion exchanger, member 1 (erythrocyte membrane protein band 3, Diego blood group))
Signalling relations curated in SPIKE. Organism: Homo sapiens.

Interacts with: WRN [PMID 12750383]; CDKN2A [PMID 15811326]; PTPN1 [PMID 8615784]